Left side:
- 5-methylcytidine(34) in mitochondrial tRNA(Met): GENERIC:13808; reactive part 5-methylcytidine 5'-phosphate residue (CHEBI:74483, position 34)
- 2 x 2-oxoglutarate [2-oxoglutarate(2−)]: CHEBI:16810; formula C5H4O5, charge -2; SMILES O=C([O-])CCC(=O)C(=O)[O-]
- 2 x O2 [dioxygen]: CHEBI:15379; formula O2, charge 0; SMILES O=O
Right side:
- 5-formylcytidine(34) in mitochondrial tRNA(Met): GENERIC:13809; reactive part 5-formyl CMP residue (CHEBI:138075, position 34)
- H2O [water]: CHEBI:15377; formula H2O, charge 0; SMILES O
- 2 x succinate [succinate(2−)]: CHEBI:30031; formula C4H4O4, charge -2; SMILES O=C([O-])CCC(=O)[O-]
- 2 x CO2 [carbon dioxide]: CHEBI:16526; formula CO2, charge 0; SMILES O=C=O
Reaction SMILES (left to right): *O[C@H]1[C@@H](O)[C@H](N2C=C(C)C(N)=NC2=O)O[C@@H]1COP(*)(=O)[O-].O=C([O-])CCC(=O)C(=O)[O-].O=C([O-])CCC(=O)C(=O)[O-].O=O.O=O>>*O[C@H]1[C@@H](O)[C@H](N2C=C(C([H])=O)C(N)=NC2=O)O[C@@H]1COP(*)(=O)[O-].O=C([O-])CCC(=O)[O-].O=C([O-])CCC(=O)[O-].O=C=O.O=C=O.[H]O[H]
Status: approved, chemically balanced.

Enzymes curated in Swiss-Prot (2 proteins, 2 organisms):
- Homo sapiens (Human): ALKBH1, Nucleic acid dioxygenase ALKBH1 (Q13686; experimental; PMID:27497299)
- Mus musculus (Mouse): Alkbh1, Nucleic acid dioxygenase ALKBH1 (P0CB42; by similarity)

Literature: PMID:28472312, PMID:27497299

These participants make up RHEA:54144: 5-methylcytidine(34) in mitochondrial tRNA(Met) + 2 2-oxoglutarate + 2 O2 = 5-formylcytidine(34) in mitochondrial tRNA(Met) + 2 succinate + 2 CO2 + H2O
Gene Ontology function: GO:0160290 2-oxoglutarate-dependent tRNA 5-methylcytidine formyltransferase activity
Specific form of: cytidine(34) in mitochondrial tRNA + S-adenosyl-L-methionine = 5-methylcytidine(34) in mitochondrial tRNA + S-adenosyl-L-homocysteine + H(+) (RHEA:53076)
